KPNA5 (karyopherin alpha 5 (importin alpha 6))
Signalling relations curated in SPIKE. Organism: Homo sapiens.

Member of: Importin alpha (family)
Interacts with: DHPS (IP) [PMID 16713569]; CDY1B (IP) [PMID 16713569]; GAPDH (IP) [PMID 16713569]; AKR7A3 (IP) [PMID 16713569]; CD2AP (IP) [PMID 16713569]; CAT (IP) [PMID 16713569]; CPOX (IP) [PMID 16713569]; RABAC1 (IP) [PMID 16713569]; CDA (IP) [PMID 16713569]; CSE1L (IP) [PMID 16713569]; SUMO1 (IP) [PMID 16713569]; QPRT (IP) [PMID 16713569]; PYCR3 (IP) [PMID 16713569]; KPNA6 (IP) [PMID 16713569]; NME2 (IP) [PMID 16713569]; PNPO (IP) [PMID 16713569]; MTF1 (IP) [PMID 16713569]; IDH3A (IP) [PMID 16713569]; FBP1 (IP) [PMID 16713569]; RDH8 (IP) [PMID 16713569]; RAE1 (IP) [PMID 16713569]; SH3KBP1 (IP) [PMID 16713569]; ECI2 (IP) [PMID 16713569]; PNP (IP) [PMID 16713569]; GNPNAT1 (IP) [PMID 16713569]
Interacts with: GMPPB (IP) [PMID 16713569]; ANP32A (IP) [PMID 16713569]; GLUD1 (IP) [PMID 16713569]; KCNAB2 (IP) [PMID 16713569]; SHMT1 (IP) [PMID 16713569]; HSPE1 (IP) [PMID 16713569]; CDYL (IP) [PMID 16713569]; DUT (IP) [PMID 16713569]; SNW1 (IP) [PMID 16713569]; ZNF521 (IP) [PMID 16713569]; DMC1 (IP) [PMID 16713569]; CRAT (IP) [PMID 16713569]; ALAD (IP) [PMID 16713569]; RAD51 (IP) [PMID 16713569]; DLST (IP) [PMID 16713569]; NIF3L1 (IP) [PMID 16713569]; SNRPF (IP) [PMID 16713569]; PMM2 (IP) [PMID 16713569]; ASS1 (IP) [PMID 16713569]; PRKAR2A (IP) [PMID 16713569]; CDKN1B (Y2H) [PMID 17145710]; NMNAT1 (IP) [PMID 16713569]; PRDX2 (IP) [PMID 16713569]; RIDA (IP) [PMID 16713569]; BRMS1 (Y2H) [PMID 17145710]
Interacts with: GCH1 (IP) [PMID 16713569]; GLUD2 (IP) [PMID 16713569]